Regulon: ChiR regulon
Organism: Thermotoga naphthophila RKU-10
Source: RegPrecise 3
Regulator type: Transcription factor
Regulation mode: repressor
Size: 3 genes in 1 operons
Method: comparative genomics reconstruction; positions are relative to the first gene's start codon
Biological process: Chitobiose utilization
Effector: Chitobiose
Regulator family: ROK
Regulator locus tag: Tnap_0121
Regulog: ChiR - Thermotogales

Regulated operons:
- chiR-cbsA-chiE. Site: AAGTTGTTTGCAGCATGCAACTA at -43 (score 7). Genes: chiR (Tnap_0121): Regulator of chitobiose utilization ChiR, ROK family; cbsA (Tnap_0120): Beta-hexosaminidase (EC 3.2.1.52); chiE (Tnap_0119): Predicted chitobiose ABC transport system, sugar-binding protein.
